Curated chemical-gene interactions, Comparative Toxicogenomics Database
Organism: Physeter macrocephalus

The compound analog binds to protein:
- MB (PMID 17173408)

Compound: porphycene (MeSH C051407)
